Pathway figure: GLUCOSE-DEPENDENT INSULINOTROPIC POLYPEPTIDE STIMULATES THE PROLIFERATION OF COLORECTAL CANCER CELLS
Paper: GLUCOSE-DEPENDENT INSULINOTROPIC POLYPEPTIDE STIMULATES THE PROLIFERATION OF COLORECTAL CANCER CELLS. Daniel Prabakaran, et al. Regul Pept. ;163(1-3):74-80. PMC2902700, F6
Possible Homo sapiens genes, matched automatically to the figure's text: GIP, GIPR, MTOR

Caption: GIP, which is overexpressed in obesity, appears to bind to its G-protein coupled receptor, which signals through multiple intracellular proteins, including the cAMP and MAPK pathways. In addition, GIP activates PI3K/Akt, a major growth stimulating pathway, as well as its downstream signals, as evident by its effects on mTOR components and proteins phosphorylated by Akt exclusively at a conserved serine/threonine motif. The proposed model indicates that GIP activates several intracellular pathways to produce its proliferative effects in CRC.
